Estriol
Rattus norvegicus, Comparative Toxicogenomics Database, MeSH D004964

Estriol results in increased expression of mRNA:
- Fos, Jun, Myc (PMID 2118345)
- Egr1 (PMID 1717835)
- Gh1 (PMID 15240998)
- Prl (PMID 3996322)
- Sdc3 (PMID 11024013)

Estriol binds to protein:
- Esr1, Esr2 (PMID 19913605)
- Afp (PMID 23013281)
- Ar (PMID 14565775)

Estriol affects the phosphorylation of protein:
- Mapk1, Mapk3 (PMID 20870566)

Estriol results in increased phosphorylation of protein:
- Mapk1, Mapk3 (PMID 22230296)

Estriol results in increased expression of:
- Ckb (PMID 10030690)

Estriol results in increased expression of protein:
- Prl (PMID 3780563)

Estriol results in increased expression of mRNA alternative form:
- Vegfa (PMID 8344219)

Interactions in context:
- Estriol inhibits the reaction [16 alpha-iodoestradiol binds to ESR2 protein] (PMID 9048584)
- Estriol inhibits the reaction [Estradiol binds to ESR2 protein] (PMID 8650195)
- Estriol inhibits the reaction [Estradiol binds to ESR2 protein alternative form] (PMID 9492041)
- 4-ethylphenol analog affects the reaction [Estriol affects the phosphorylation of MAPK1 protein] (PMID 20870566)
- 4-nonylphenol analog affects the reaction [Estriol affects the phosphorylation of MAPK1 protein] (PMID 20870566)
- 4-octylphenol analog affects the reaction [Estriol affects the phosphorylation of MAPK1 protein] (PMID 20870566)
- 4-propylphenol affects the reaction [Estriol affects the phosphorylation of MAPK1 protein] (PMID 20870566)
- bisphenol A affects the reaction [Estriol affects the phosphorylation of MAPK1 protein] (PMID 20870566)
- Fulvestrant inhibits the reaction [Estriol results in increased phosphorylation of MAPK1 protein] (PMID 22230296)
- NF023 inhibits the reaction [Estriol results in increased phosphorylation of MAPK1 protein] (PMID 22230296)
- Nystatin inhibits the reaction [Estriol results in increased phosphorylation of MAPK1 protein] (PMID 22230296)
- Pertussis Toxin inhibits the reaction [Estriol results in increased phosphorylation of MAPK1 protein] (PMID 22230296)
- 4-ethylphenol analog affects the reaction [Estriol affects the phosphorylation of MAPK3 protein] (PMID 20870566)
- 4-nonylphenol analog affects the reaction [Estriol affects the phosphorylation of MAPK3 protein] (PMID 20870566)
- 4-octylphenol analog affects the reaction [Estriol affects the phosphorylation of MAPK3 protein] (PMID 20870566)
- 4-propylphenol affects the reaction [Estriol affects the phosphorylation of MAPK3 protein] (PMID 20870566)
- bisphenol A affects the reaction [Estriol affects the phosphorylation of MAPK3 protein] (PMID 20870566)
- Fulvestrant inhibits the reaction [Estriol results in increased phosphorylation of MAPK3 protein] (PMID 22230296)
- NF023 inhibits the reaction [Estriol results in increased phosphorylation of MAPK3 protein] (PMID 22230296)
- Nystatin inhibits the reaction [Estriol results in increased phosphorylation of MAPK3 protein] (PMID 22230296)
- Pertussis Toxin inhibits the reaction [Estriol results in increased phosphorylation of MAPK3 protein] (PMID 22230296)
- Estriol promotes the reaction [Estradiol results in increased expression of PRL mRNA] (PMID 7306549)
- UGT1A7 protein results in increased glucuronidation of Estriol (PMID 15502008)
- UGT1A8 protein results in increased glucuronidation of Estriol (PMID 15502008)

Effects on cell and tissue processes:
- [ammonium 2,3,3,3-tetrafluoro-2-(heptafluoropropoxy)-propanoate affects steroid metabolic process] which results in decreased abundance of Estriol, in Liver (PMID 38583503)
